# Phr regulon

Organism: Methanocorpusculum labreanum Z
Source: RegPrecise 3
Regulator type: Transcription factor
Regulation mode: repressor
Size: 2 genes in 2 operons
Method: comparative genomics reconstruction; positions are relative to the first gene's start codon

Regulated operons:
Operon phr
  Site: TCCCCTTACATAATGTAATCTCG at -28 (score 4.3)
  phr (Mlab_1236): Heat shock response regulator Phr, ArsR family
Operon hsp20-1
  Site: GTGACTTACTATTAGTAAATCAC at -55 (score 5.2)
  hsp20-1 (Mlab_1294): Small heat shock protein 20

Biological process: Heat shock response
Regulator family: ArsR
Regulator locus tag: Mlab_1236
Regulog: Phr - Methanomicrobiales
